MNXR182976: reaction in the MetaNetX namespace

Reaction: (3R)-hydroxybutanoate dimer + [(3R)-hydroxybutanoate]n = Poly-beta-hydroxybutyrate + H2O
Not balanced or not checked.
Compounds:
- (3R)-hydroxybutanoate dimer (MNXM3406; chebi:10979), C8H13O5, charge -1, SMILES C[C@H](CC(=O)[O-])OC(=O)C[C@@H](C)O
- [(3R)-hydroxybutanoate]n (MNXM7687; chebi:8298), C4H7O3, charge -1, SMILES C[C@@H](O)CC(=O)[O-]
- Poly-beta-hydroxybutyrate (MNXM739391; seedM:cpd12836)
- H2O (WATER; mnx:WATER), H2O, charge 0, SMILES [H]O[H]

The same reaction in each source database:
- ModelSEED rxn39483: H2O + Poly-beta-hydroxybutyrate = (R)-3-((R)-3-Hydroxybutanoyloxy)butanoate + Poly[(R)-3-hydroxybutanoate]x
